A compound

## Properties
  Formula: C29H42O9
  Exact mass: 534.2829
  Mol weight: 534.64

## Classification
  Glycosides > O-glycosides > Cardiac glycosides

This compound is Corotoxigenin-3-O-alpha-L-rhamnopyranoside.
KEGG compound C17525

## Cross-references
  CAS: 58917-39-8
  PubChem: 96023870
  ChEBI: 81158
  NIKKAJI: J71.263I
